Reaction: CO2 (MNXM13) + acetonyl group (MNXM735451) = CPD-12642 (MNXM507013)
Not balanced or not checked.
Compounds:
- CO2 (MNXM13; chebi:16526), CO2, charge 0, SMILES O=C=O
- acetonyl group (MNXM735451; chebi:48056), C3H5O*, charge 0, SMILES [*]CC(C)=O
- CPD-12642 (MNXM507013; seedM:cpd23507), C3H2O3*, charge -1, SMILES [*]C(=O)CC(=O)[O-]

The same reaction in each source database:
- ModelSEED: H+ + CPD-12642 = CO2 + Methylketones

Names: RXN-13248.c
EC numbers: 4.1.1.-
Source identifiers: ModelSEED rxn23506
MetaNetX MNXR176636
